A KEGG ortholog group

Functional classification
  KEGG Orthology (KO) > Brite Hierarchies > Protein families: signaling and cellular processes > Transporters
  Transporters > Major facilitator superfamily (MFS) > Drug transporters > Drug:H+ antiporter-2 (14 spanner) (DHA2) family

The ortholog described above: MFS transporter, DHA2 family, multidrug resistance protein
KEGG ortholog K18936
Symbol: mdeA

Cross-references
  COG: COG0477
  TC: 2.A.1.3.61

References
  Yamada Y et al. Functional gene cloning and characterization of MdeA, a multidrug efflux pump from Staphylococcus aureus. Biol Pharm Bull 29:801-4 (2006) PMID:16595922
